Flagellar biosynthetic protein FliR (fliR, b1950, UniProt P33135)

Organism: Escherichia coli K-12 MG1655
General function: protein targeting
Specific function: Role in flagellar biosynthesis.

Gene Ontology
Function: bacterial-type flagellum assembly; bacterial-type flagellum basal body; integral component of membrane; plasma membrane; protein targeting